EC 1.2.1.104: pyruvate dehydrogenase system (BRENDA) (part 1 of 5)
Synonyms: aceE, AceF, At1g54220, At3g13930, At3g52200, dihydrolipoamide acetyltransferase, DLAT, DLD, DLST, E1 component of pyruvate dehydrogenase complex, LpdA, Lta3, More, Pda1, Pda1p, PDC, PDCp, PDH, PDH complex, PDH-E1 catalytic subunit, PDHa, PdhA1, PDHalpha, PdhB1, PDHC, PdhE, PDHE1alpha1, PdhH, PdhX, plastidial pyruvate dehydrogenase complex, pyruvate decarboxylase, pyruvate dehydrogenase, pyruvate dehydrogenase alpha subunit, pyruvate dehydrogenase complex, pyruvate dehydrogenase E1
BRENDA pathways: acetyl CoA biosynthesis; valine metabolism
MetaCyc pathways: 1-butanol autotrophic biosynthesis (engineered); 2-oxobutanoate degradation I; L-threonine degradation V; L-valine degradation I; anaerobic energy metabolism (invertebrates, mitochondrial); even iso-branched-chain fatty acid biosynthesis; photosynthetic 3-hydroxybutanoate biosynthesis (engineered); pyruvate fermentation to acetate II; pyruvate fermentation to acetate V; superpathway of glycolysis, pyruvate dehydrogenase, TCA, and glyoxylate bypass
KEGG pathways: Biosynthesis of secondary metabolites; Microbial metabolism in diverse environments

Reed, L.J.; Yeaman, S.J. Pyruvate dehydrogenase (1987), The Enzymes, 3rd Ed. (Boyer, P. D. , ed. ), 18, 77-95.
Organisms: Bos taurus
Metals and ions: Ca2+ (activates mammalian pyruvate dehydrogenase phosphatase); Mg2+ (activates mammalian pyruvate dehydrogenase phosphatase)
Inhibitors (-): phosphorylation
Localisation: mitochondrion (located within the inner membrane matrix compartment)
Source tissue: heart; kidney
Post-translational modification: side-chain modification (reversible posphorylation of mammalian alpha subunit by pyruvate dehydrogenase kinase at three serine residues inactivates enzyme, dephosphorylation by phosphatase activates)
Subunits: oligomer (60 * 41000 (E1 alpha) + 60 * 36000 (E1 beta) + 60 * 52000 (E2, EC 2.3.1.12) + 12 * 55000 (E3, EC 1.8.1.4) + 8-12 * 50000 (component X) + kinase and phosphatase components, heart pyruvate dehydrogenase complex); tetramer
Molecular weight: 36000 Da (60 * 41000 (E1 alpha) + 60 * 36000 (E1 beta) + 60 * 52000 (E2, EC 2.3.1.12) + 12 * 55000 (E3, EC 1.8.1.4) + 8-12 * 50000 (component X) + kinase and phosphatase components, heart pyruvate dehydrogenase complex); 41000 Da (60 * 41000 (E1 alpha) + 60 * 36000 (E1 beta) + 60 * 52000 (E2, EC 2.3.1.12) + 12 * 55000 (E3, EC 1.8.1.4) + 8-12 * 50000 (component X) + kinase and phosphatase components, heart pyruvate dehydrogenase complex); 50000 Da (60 * 41000 (E1 alpha) + 60 * 36000 (E1 beta) + 60 * 52000 (E2, EC 2.3.1.12) + 12 * 55000 (E3, EC 1.8.1.4) + 8-12 * 50000 (component X) + kinase and phosphatase components, heart pyruvate dehydrogenase complex); 52000 Da (60 * 41000 (E1 alpha) + 60 * 36000 (E1 beta) + 60 * 52000 (E2, EC 2.3.1.12) + 12 * 55000 (E3, EC 1.8.1.4) + 8-12 * 50000 (component X) + kinase and phosphatase components, heart pyruvate dehydrogenase complex); 55000 Da (60 * 41000 (E1 alpha) + 60 * 36000 (E1 beta) + 60 * 52000 (E2, EC 2.3.1.12) + 12 * 55000 (E3, EC 1.8.1.4) + 8-12 * 50000 (component X) + kinase and phosphatase components, heart pyruvate dehydrogenase complex); 154000 Da

Reed, L.J.; Damuni, Z.; Merryfield, M.L. Regulation of mammalian pyruvate and branched-chain alpha-keto acid dehydrogenase complexes by phosphorylation-dephosphorylation (1985), Curr. Top. Cell. Regul., 27, 41-49.
Organisms: Bos taurus
Inhibitors (-): phosphorylation
Post-translational modification: side-chain modification

Roche, T.E.; Cate, R.L. Purification of porcine liver pyruvate dehydrogenase complex and characterization of its catalytic and regulatory properties (1977), Arch. Biochem. Biophys., 183, 664-677.
Organisms: Sus scrofa
KM: 0.25 mM for pyruvate
Localisation: mitochondrion
Source tissue: liver
Purification: pyruvate dehydrogenase complex composed of EC 1.2.4.1, EC 2.3.1.12, EC 1.8.1.4

Linn, T.C.; Pelley, J.W.; Pettit, F.H.; Hucho, F.; Randall, D.D.; Reed, L.J. alpha-Keto acid dehydrogenase complexes. XV. Purification and properties of the component enzymes of the pyruvate dehydrogenase complexes from bovine kidney and heart (1972), Arch. Biochem. Biophys., 148, 327-342.
Organisms: Bos taurus
Localisation: mitochondrion
Source tissue: kidney
Purification: pyruvate dehydrogenase purified from complex by gel filtration

Hiromasa, Y.; Aso, Y.; Yamashita, S. Purification of pyruvate dehydrogenase complex from an extreme thermophile, Bacillus caldolyticus, and its thermal stability (1993), Biosci. Biotechnol. Biochem., 57, 1062-1066.
Organisms: [Bacillus] caldolyticus
Substrates and products: 2-oxoisovalerate + CoA + NAD+ -> isobutanoyl-CoA + CO2 + NADH; pyruvate + CoA + NAD+ -> acetyl-CoA + CO2 + NADH
KM: 0.117 mM for pyruvate (pH 7.0, 30°C); 1.27 mM for 2-oxoisovalerate (pH 7.0, 30°C)
pH optimum: 7.5-8
pH stability: 5.7-10.2 (pyruvate decarboxylase subunit E1)
Thermal stability: 65 °C (half-life 30 min, pyruvate decarboxylase subunit E1)
Purification: purification of pyruvate dehydrogenase complex including pyruvate decarboxylase E1

Yeaman, S.J. The mammalian 2-oxoacid dehydrogenases: a complex family (1986), Trends Biochem. Sci., 11, 293-296.
Organisms: Bos taurus, Sus scrofa
Protein: overview [Bos taurus, Sus scrofa]
Inhibitors (-): phosphorylation [Bos taurus, Sus scrofa]
Post-translational modification: side-chain modification [Bos taurus]; side-chain modification (inactivated by phosphorylation) [Sus scrofa]
Subunits: oligomer [Sus scrofa]; oligomer (60 * 41000 (E1 alpha) + 60 * 36000 (E1 beta) + 60 * 52000 (E2, EC 2.3.1.12) + 12 * 55000 (E3, EC 1.8.1.4) + 8-12 * 50000 (component X) + kinase and phosphatase components, heart pyruvate dehydrogenase complex) [Bos taurus]; tetramer (alpha2,beta2, 2 * 41000 + 2 * 36000) [Bos taurus]
Molecular weight: MW of native complex isolated from kidney and heart: 7000000 Da and 8500000 Da respectively [Bos taurus]; 36000 Da (alpha2,beta2, 2 * 41000 + 2 * 36000) [Bos taurus]; 36000 Da (60 * 41000 (E1 alpha) + 60 * 36000 (E1 beta) + 60 * 52000 (E2, EC 2.3.1.12) + 12 * 55000 (E3, EC 1.8.1.4) + 8-12 * 50000 (component X) + kinase and phosphatase components, heart pyruvate dehydrogenase complex) [Bos taurus]; 41000 Da (alpha2,beta2, 2 * 41000 + 2 * 36000) [Bos taurus]; 41000 Da (60 * 41000 (E1 alpha) + 60 * 36000 (E1 beta) + 60 * 52000 (E2, EC 2.3.1.12) + 12 * 55000 (E3, EC 1.8.1.4) + 8-12 * 50000 (component X) + kinase and phosphatase components, heart pyruvate dehydrogenase complex) [Bos taurus]; 50000 Da (60 * 41000 (E1 alpha) + 60 * 36000 (E1 beta) + 60 * 52000 (E2, EC 2.3.1.12) + 12 * 55000 (E3, EC 1.8.1.4) + 8-12 * 50000 (component X) + kinase and phosphatase components, heart pyruvate dehydrogenase complex) [Bos taurus]; 52000 Da (60 * 41000 (E1 alpha) + 60 * 36000 (E1 beta) + 60 * 52000 (E2, EC 2.3.1.12) + 12 * 55000 (E3, EC 1.8.1.4) + 8-12 * 50000 (component X) + kinase and phosphatase components, heart pyruvate dehydrogenase complex) [Bos taurus]; 55000 Da (60 * 41000 (E1 alpha) + 60 * 36000 (E1 beta) + 60 * 52000 (E2, EC 2.3.1.12) + 12 * 55000 (E3, EC 1.8.1.4) + 8-12 * 50000 (component X) + kinase and phosphatase components, heart pyruvate dehydrogenase complex) [Bos taurus]

Severin, S.E.; Khailova, L.S.; Gomazkova, V.S. Dehydrogenases of alpha-keto acids: essential groups of the active centers (1986), Adv. Enzyme Regul., 25, 347-375.
Organisms: Pigeon
Cofactors: thiamine diphosphate (two binding sites)
Inhibitors (-): 2,3-Butanedione (10 mM, biphasic kinetic, complete inactivation after 20 min); 5,5'-dithiobis(2-nitrobenzoate); diethyldicarbonate; p-chloromercuribenzoate (0.026 mM, complete inactivation after 80 s); Phenylglyoxal (10 mM, biphasic kinetic, complete inactivation after 30 min)
Source tissue: pectoral muscle
Subunits: tetramer (alpha2,beta2, 2 * 42000 + 2 * 37000, SDS-PAGE)
Molecular weight: 37000 Da (alpha2,beta2, 2 * 42000 + 2 * 37000, SDS-PAGE); 42000 Da (alpha2,beta2, 2 * 42000 + 2 * 37000, SDS-PAGE)

Randle, P.J. Pyruvate dehydrogenase complex - meticulous regulator of glucose disposal in animals (1978), Trends Biochem. Sci., 3, 217-218.
Organisms: Sus scrofa
Inhibitors (-): phosphorylation
Post-translational modification: side-chain modification (inactivated by phosphorylation)

Reed, L.J.; Cox, D.J. Multienzyme complexes (1970), The Enzymes, 3rd Ed. (Boyer, P. D. , ed. ), 1, 213-240.
Organisms: Bos taurus, Escherichia coli, Sus scrofa
Inhibitors (-): acetyl-CoA (reversed by CoA) [Escherichia coli]; not inhibited by ATP [Escherichia coli]; phosphorylation [Bos taurus, Sus scrofa]
Post-translational modification: not regulated by phosphorylation/dephosphorylation [Escherichia coli]; side-chain modification [Bos taurus]; side-chain modification (inactivated by phosphorylation) [Sus scrofa]
Molecular weight: MW of native complex from heart: 740000 Da [Sus scrofa]

Russell, G.C.; Guest, J.R. Overexpression of restructured pyruvate dehydrogenase complexes and site-directed mutagenesis of a potential active-site histidine residue (1990), Biochem. J., 269, 443-450.
Organisms: Escherichia coli
Specific activity: 0.1 µmol/min/mg
Cloning: expression system

Budde, R.J.A.; Randall, D.D. Pea leaf mitochondrial pyruvate dehydrogenase complex is inactivated in vivo in a light-dependent manner (1990), Proc. Natl. Acad. Sci. USA, 87, 673-676.
Organisms: Pisum sativum
Protein: pea
Inhibitors (-): illumination (mitochondrial pyruvate dehydrogenase complex); phosphorylation
Localisation: mitochondrion
Source tissue: seedling

Koike, K.; Urata, Y.; Koike, M. Molecular cloning and characterization of human pyruvate dehydrogenase beta subunit gene (1990), Proc. Natl. Acad. Sci. USA, 87, 5594-5597.
Organisms: Homo sapiens
Cloning: beta-subunit

Flournoy, D.S.; Frey, P.A. Inactivation of the pyruvate dehydrogenase complex of Escherichia coli by fluoropyruvate (1989), Biochemistry, 28, 9594-9602.
Organisms: Escherichia coli
Inhibitors (-): Fluoropyruvate irreversible, protection by dihydrolipoamide

Rapp, B.J.; Miernyk, J.A.; Randall, D.D. Pyruvate dehydrogenase complexes from Ricinus communis endosperm (1987), J. Plant Physiol., 127, 293-306.
Organisms: Bos taurus, Ricinus communis
Protein: var. N5 [Ricinus communis]
Substrates and products: pyruvate + CoA + NAD+ -> acetyl-CoA + CO2 + NADH [Ricinus communis]
Cofactors: CoA and NAD+ required by pyruvate dehydrogenase complex [Ricinus communis]
Metals and ions: Ca2+ [Bos taurus]; Ca2+ (can replace Mg2+) [Ricinus communis]; Mg2+ [Ricinus communis]; Mn2+ (can replace Mg2+) [Ricinus communis]
Inhibitors (-): acetyl-CoA [Ricinus communis]; NADH [Ricinus communis]
Ki: 0.015 mM for NADH (competitive inhibition vs. NAD+, whole enzyme complex) [Ricinus communis]; 0.02 mM for acetyl-CoA (competitive inhibition vs. CoA, whole enzyme complex) [Ricinus communis]
KM: 0.003 mM for coenzyme A (assay with whole enzyme complex) [Ricinus communis]; 0.051 mM for NAD+ (assay with whole enzyme complex) [Ricinus communis]; 0.09 mM for pyruvate (assay with whole enzyme complex) [Ricinus communis]
Localisation: mitochondrion [Bos taurus, Ricinus communis]; plastid (distinct from mitochondrial enzyme, different subunit composition) [Ricinus communis]
Source tissue: endosperm [Ricinus communis]
Purification: pyruvate dehydrogenase complex composed of EC 1.2.4.1, EC 2.3.1.12, EC 1.8.1.4 [Ricinus communis]

Miernyk, J.A.; Randall, D.D. Some kinetic and regulatory properties of the pea mitochondrial pyruvate dehydrogenase complex (1987), Plant Physiol., 83, 306-310.
Organisms: Pisum sativum
Protein: pea
Substrates and products: acetaldehyde + benzaldehyde -> (R)-phenylacetylcarbinol
Metals and ions: Ca2+ (can replace Mg2+); Mg2+ (absolute requirement); Mn2+ (can replace Mg2+); no activation by other divalent cations, except Mg2+, Mn2+, Ca2+, Ni2+; Ni2+ (can replace Mg2+)
Inhibitors (-): glyoxylate (competitive vs. pyruvate)
KM: 0.00008 mM for thiamine diphosphate (whole enzyme complex); 0.36 mM for Mg2+ (whole enzyme complex)
Specific activity: 0.0513 µmol/min/mg (assay with whole enzyme complex)
Localisation: mitochondrion
Source tissue: leaf
Temperature optimum: values for pyruvate dehydrogenase complex: 35-50°C
Temperature range: 15-50 °C (value for pyruvate dehydrogenase complex)
Thermal stability: 50 °C (irreversible inactivation)
Purification: pyruvate dehydrogenase complex composed of EC 1.2.4.1, EC 2.3.1.12, EC 1.8.1.4

Matuda, S.; Nakano, K.; Uraguchi, Y.; Matuo, S.; Saheki, T. Immunological identification of a new component of Ascaris pyruvate dehydrogenase complex (1987), Biochim. Biophys. Acta, 926, 54-60.
Organisms: Ascaris sp.
Source tissue: muscle
Subunits: tetramer (alpha2,beta2, 2 * 42000 + 2 * 38000, SDS-PAGE)
Molecular weight: 38000 Da (alpha2,beta2, 2 * 42000 + 2 * 38000, SDS-PAGE); 42000 Da (alpha2,beta2, 2 * 42000 + 2 * 38000, SDS-PAGE)
Purification: pyruvate dehydrogenase complex composed of EC 1.2.4.1, EC 2.3.1.12, EC 1.8.1.4

Phelps, A.; Lindsay, J.G. Mammalian pyruvate dehydrogenase complex binds tightly to the mitochondrial inner membrane (1986), Biochem. Soc. Trans., 14, 893.
Organisms: Bos taurus
Localisation: mitochondrion (subunit E1, EC 1.2.4.1, of whole enzyme complex has lower affinity to membrane than E2, EC 1.8.1.4)
Source tissue: heart

Treede, J.; Heise, K.P. Purification of the chloroplast pyruvate dehydrogenase complex from spinach and maize mesophyll (1986), Z. Naturforsch. C, 41, 1011-1017.
Organisms: Pisum sativum, Zea mays, Spinacia oleracea
Protein: spinach [Spinacia oleracea]
Natural substrates and products: pyruvate + lipoamide -> S-acetyldihydrolipoamide + CO2 (in overall reaction of pyruvate dehydrogenase complex, pyruvate can be replaced by hydroxypyruvate) [Spinacia oleracea, Pisum sativum, Zea mays]
Specific activity: 0.00085 µmol/min/mg (enzyme from chloroplast) [Spinacia oleracea]; 0.00265 µmol/min/mg (enzyme from chloroplast) [Zea mays]; 0.00485 µmol/min/mg (enzyme from mitochondrion) [Pisum sativum]
Localisation: chloroplast [Spinacia oleracea, Pisum sativum, Zea mays]
pH optimum: value for pyruvate dehydrogenase complex: 8.2, chloroplast enzyme [Spinacia oleracea, Zea mays]
Stability: very sensitive to freezing and thawing [Spinacia oleracea, Pisum sativum, Zea mays]
Storage: -20°C, 50 mM glycyl-glycine buffer, pH 8.0, 2 mM MgCl2, 2 mM DTT, 1-2 weeks [Spinacia oleracea, Zea mays]
Purification: pyruvate dehydrogenase complex composed of EC 1.2.4.1, EC 2.3.1.12, EC 1.8.1.4 [Spinacia oleracea, Zea mays]

Gathercole, P.S.; Thiel, P.G.; Hofmeyr, H.S. Inhibition of pyruvate dehydrogenase complex by moniliformin (1986), Biochem. J., 233, 719-723.
Organisms: Bos taurus
Inhibitors (-): Moniliformin (0.3 mM, 82% inhibition)
Specific activity: 5.7 µmol/min/mg (assay with whole enzyme complex)
Source tissue: heart

Butler, M.H.; Mell, G.P.; Wright, B.E. The pyruvate dehydrogenase complex in Dictyostelium discoideum (1985), Curr. Top. Cell. Regul., 26, 337-346.
Organisms: Dictyostelium discoideum
Substrates and products: pyruvate + CoA + NAD+ <=> acetyl-CoA + CO2 + NADH + H+
Inhibitors (-): not inhibited by ATP
KM: 0.14 mM for pyruvate (assay with whole enzyme complex)
Localisation: mitochondrion
Post-translational modification: not regulated by phosphorylation/dephosphorylation
Storage: -50°C, 50 mM potassium phosphate buffer, pH 7.2, 10% glycerol, 1 mM DTT, several months
Purification: pyruvate dehydrogenase complex composed of EC 1.2.4.1, EC 2.3.1.12, EC 1.8.1.4

De Kok, A.; Westphal, A.H. Hybrid pyruvate dehydrogenase complexes reconstituted from components of the complexes from Escherichia coli and Azotobacter vinelandii (1985), Eur. J. Biochem., 152, 35-41.
Organisms: Azotobacter vinelandii, Escherichia coli
Renaturation: reconstitution of pyruvate dehydrogenase complex [Escherichia coli, Azotobacter vinelandii]

Yang, H.; Hainfeld, J.F.; Wall, J.S.; Frey, P.A. Quaternary structure of pyruvate dehydrogenase complex from Escherichia coli (1985), J. Biol. Chem., 260, 16049-16051.
Organisms: Escherichia coli
Subunits: oligomer (quaternary structure of pyruvate dehydrogenase complex)
Molecular weight: 206000 Da (scanning transmission electron microscopy)

CaJacob, C.A.; Gavino, G.R.; Frey, P.A. Pyruvate dehydrogenase complex of Escherichia coli. Thiamin pyrophosphate and NADH-dependent hydrolysis of acetyl-CoA (1985), J. Biol. Chem., 260, 14610-14615.
Organisms: Escherichia coli
Reaction and mechanism: pyruvate + [dihydrolipoyllysine-residue acetyltransferase] lipoyllysine = [dihydrolipoyllysine-residue acetyltransferase] S-acetyldihydrolipoyllysine + CO2 (overall reaction of pyruvate dehydrogenase complex: CH3-CO-CO2H + CoA-SH + NAD+ = CH3-CO-S-CoA + CO2 + NADH + H+, proposed mechanism)

Wu, T.L.; Reed, L.J. Subunit binding in the pyruvate dehydrogenase complex from bovine kidney and heart (1984), Biochemistry, 23, 221-226.
Organisms: Bos taurus
Localisation: mitochondrion
Source tissue: kidney

Bosma, H.J.; de Kok, A.; Westphal, A.H.; Veeger, C. The composition of the pyruvate dehydrogenase complex from Azotobacter vinelandii. Does a unifying model exist for the complexes from gram-negative bacteria? (1984), Eur. J. Biochem., 142, 541-549.
Organisms: Azotobacter vinelandii
Specific activity: 15-19 µmol/min/mg
Subunits: dimer (2 * 94000, SDS-PAGE)
Molecular weight: 94000 Da (2 * 94000, SDS-PAGE); 190000 Da (sedimentation equilibrium centrifugation)
Storage: liquid N2, 50 mM potassium phosphate buffer, pH 7.0, 1 mM EDTA, 0.05 mM phenylmethanesulfonylfluoride, 20-40 mg/ml protein
Purification: pyruvate dehydrogenase complex composed of EC 1.2.4.1, EC 2.3.1.12, EC 1.8.1.4
Renaturation: reconstitution of pyruvate dehydrogenase complex

Matuda, S.; Shirahama, T.; Saheki, T.; Miura, S.; Mori, M. Purification and immunochemical studies of pyruvate dehydrogenase complex from rat heart, and cell-free synthesis of lipoamide dehydrogenase, a component of the complex (1983), Biochim. Biophys. Acta, 741, 86-93.
Organisms: Rattus norvegicus
Source tissue: heart
Subunits: tetramer (alpha2,beta2, 2 * 41000 + 2 * 35000, SDS-PAGE)
Molecular weight: 35000 Da (alpha2,beta2, 2 * 41000 + 2 * 35000, SDS-PAGE); 41000 Da (alpha2,beta2, 2 * 41000 + 2 * 35000, SDS-PAGE)
Purification: pyruvate dehydrogenase complex composed of EC 1.2.4.1, EC 2.3.1.12, EC 1.8.1.4

Lowe, P.N.; Hodgson, J.A.; Perham, R.N. Dual role of a single multienzyme complex in the oxidative decarboxylation of pyruvate and branched-chain 2-oxo acids in Bacillus subtilis (1983), Biochem. J., 215, 133-140.
Organisms: Bacillus subtilis
Inhibitors (-): thiamine 2-thiothiazolone diphosphate

Horn, F.; Bisswanger, H. Regulatory properties of the pyruvate dehydrogenase complex from Escherichia coli. Studies on the thiamine diphosphate-dependent lag phase (1983), J. Biol. Chem., 258, 6912-6919.
Organisms: Escherichia coli
Inhibitors (-): Sodium diphosphate (competitive vs. thiamine diphosphate)
Ki: 0.51 mM for Sodium diphosphate

Hodgson, J.A.; Lowe, P.N.; Perham, R.N. Wild-type and mutant forms of the pyruvate dehydrogenase multienzyme complex from Bacillus subtilis (1983), Biochem. J., 211, 463-472.
Organisms: Bacillus subtilis
Thermal stability: 40 °C (rapid decline of activity)
Purification: pyruvate dehydrogenase complex composed of EC 1.2.4.1, EC 2.3.1.12, EC 1.8.1.4

Jaenicke, R.; Perham, R.N. Reconstitution of the pyruvate dehydrogenase multienzyme complex from Bacillus stearothermophilus (1982), Biochemistry, 21, 3378-3385.
Organisms: Geobacillus stearothermophilus
Subunits: tetramer
Renaturation: reconstitution of pyruvate dehydrogenase complex

Keha, E.E.; Ronft, H.; Kresze, G.B. On the origin of mitochondria: a reexamination of the molecular structure and kinetic properties of pyruvate dehydrogenase complex from brewers yeast (1982), FEBS Lett., 145, 289-292.
Organisms: Saccharomyces pastorianus
Substrates and products: pyruvate + CoA + NAD+ <=> acetyl-CoA + CO2 + NADH + H+
KM: 0.25 mM for pyruvate
Localisation: mitochondrion
Post-translational modification: not regulated by phosphorylation/dephosphorylation
Subunits: tetramer (alpha2,beta2, 2 * 45000 + 2 * 35000, SDS-PAGE)
Molecular weight: 35000 Da (alpha2,beta2, 2 * 45000 + 2 * 35000, SDS-PAGE); 45000 Da (alpha2,beta2, 2 * 45000 + 2 * 35000, SDS-PAGE)

Seckler, R.; Binder, R.; Bisswanger, H. Purification and properties of the pyruvate dehydrogenase complex from Salmonella typhimurium and formation of hybrids with the enzyme complex from Escherichia coli (1982), Biochim. Biophys. Acta, 705, 210-217.
Organisms: Salmonella enterica subsp. enterica serovar Typhimurium
Cofactors: thiamine diphosphate
Subunits: dimer (2 * 100000, SDS-PAGE)
Molecular weight: 100000 Da (2 * 100000, SDS-PAGE)
Renaturation: reconstitution of pyruvate dehydrogenase complex

Furuta, S.; Hashimoto, T. Pyruvate dehydrogenase complex from pigeon breast muscle (1982), Methods Enzymol., 89, 414-420.
Organisms: Pigeon
Substrates and products: pyruvate + CoA + NAD+ <=> acetyl-CoA + CO2 + NADH + H+
Cofactors: thiamine diphosphate
KM: 0.017 mM for pyruvate
Source tissue: pectoral muscle
pH optimum: value for pyruvate dehydrogenase complex: 7.7
Purification: pyruvate dehydrogenase complex composed of EC 1.2. 4.1, EC 2.3.1.12, EC 1.8.1.4

Visser, J.; Kester, H.; Jeyaseelan, K.; Topp, R. Pyruvate dehydrogenase complex from Bacillus (1982), Methods Enzymol., 89, 399-407.
Organisms: Bacillus subtilis, Geobacillus stearothermophilus, [Bacillus] caldolyticus, [Bacillus] caldotenax
pH optimum: value for pyruvate dehydrogenase complex: 7.0-7.4 [Geobacillus stearothermophilus, [Bacillus] caldolyticus]; value for pyruvate dehydrogenase complex: 7.5 [[Bacillus] caldotenax]; value for pyruvate dehydrogenase complex: 7.6 [Bacillus subtilis]
Temperature optimum: value for pyruvate dehydrogenase complex: 64°C [[Bacillus] caldotenax]; value for pyruvate dehydrogenase complex: 48°C [Bacillus subtilis]; value for pyruvate dehydrogenase complex: 72°C [Geobacillus stearothermophilus]; value for pyruvate dehydrogenase complex: 70°C [[Bacillus] caldolyticus]

Visser, J.; Sirating, M. Pyruvate dehydrogenase complex from Escherichia coli (1982), Methods Enzymol., 89, 391-399.
Organisms: Escherichia coli
Storage: -20°C, 30 mM potassium phosphate buffer, pH 7.0, 2.0-2.5 mM EDTA

Harding, R.W.; Caroline, D.F.; Wagner, R.P. Pyruvate dehydrogenase complex from Neurospora (1982), Methods Enzymol., 89, 386-391.
Organisms: Neurospora crassa
Cofactors: thiamine diphosphate
Inhibitors (-): MgATP2- (5 mM, 93% inhibition due to phosphorylation); phosphorylation
Post-translational modification: side-chain modification (inactivated by phosphorylation)
pH optimum: value for pyruvate dehydrogenase complex: 8.0-9.0; 8-9

Bisswanger, H. Substrate specificity of the pyruvate dehydrogenase complex from Escherichia coli (1981), J. Biol. Chem., 256, 815-822.
Organisms: Escherichia coli
Natural substrates and products: pyruvate + lipoamide -> S-acetyldihydrolipoamide + CO2 (in overall reaction of pyruvate dehydrogenase complex, pyruvate can be replaced by 2-ketobutyrate)
Inhibitors (-): 3-Bromopyruvate; acetaldehyde (weak); alpha-Ketobutyric acid; alpha-Ketocaproate; alpha-ketooctanoic acid; alpha-ketovalerate; beta-Hydroxypyruvate; Fluoropyruvate; glyoxylic acid (weak); L-lactate (weak); phenylpyruvate
Ki: 0.0014 mM for Fluoropyruvate (assay with whole enzyme complex); 0.028 mM for Bromopyruvate (assay with whole enzyme complex); 0.5 mM for glyoxylic acid (assay with whole enzyme complex); 1 mM for beta-Hydroxypyruvate (assay with whole enzyme complex); 2.25 mM for alpha-Ketobutyric acid (assay with whole enzyme complex)

Reed, L.J. Regulation of mammalian pyruvate dehydrogenase complex by a phosphorylation-dephosphorylation cycle (1981), Curr. Top. Cell. Regul., 18, 95-106.
Organisms: Bos taurus
Inhibitors (-): phosphorylation
Post-translational modification: side-chain modification
Molecular weight: 154000 Da

Kresze, G.B.; Ronft, H. Pyruvate dehydrogenase complex from bakers yeast. 1. Purification and some kinetic and regulatory properties (1981), Eur. J. Biochem., 119, 573-579.
Organisms: Saccharomyces cerevisiae
KM: 0.65 mM for pyruvate (assay with whole enzyme complex)
Post-translational modification: not regulated by phosphorylation/dephosphorylation
pH optimum: value for pyruvate dehydrogenase complex: 7.7-8.1
Stability: very sensitive to proteolysis, especially during purification
Purification: pyruvate dehydrogenase complex composed of EC 1.2.4.1, EC 2.3.1.12, EC 1.8.1.4

Kresze, G.B.; Ronft, H. Pyruvate dehydrogenase complex from bakers yeast. 2. Molecular structure, dissociation, and implications for the origin of mitochondria (1981), Eur. J. Biochem., 119, 581-587.
Organisms: Saccharomyces cerevisiae
Specific activity: 0.12-0.15 µmol/min/mg
Subunits: tetramer (alpha2,beta2, 2 * 45000 + 2 * 35000, SDS-PAGE)
Molecular weight: 35000 Da (alpha2,beta2, 2 * 45000 + 2 * 35000, SDS-PAGE); 45000 Da (alpha2,beta2, 2 * 45000 + 2 * 35000, SDS-PAGE)
Purification: isolation of EC 1.2.4.1 after elastase treatment of the complex and gel filtration

Jeyaseelan, K.; Guest, J.R.; Visser, J. The pyruvate dehydrogenase complex of Pseudomonas aeruginosa PAO. Purification, properties and characterization of mutants (1980), J. Gen. Microbiol., 120, 393-402.
Organisms: Pseudomonas aeruginosa
Subunits: x * 92500, SDS-PAGE
Molecular weight: 92500 Da (x * 92500, SDS-PAGE)
pH optimum: value for pyruvate dehydrogenase complex: 7.8
pH range: values for pyruvate dehydrogenase complex: pH 6.8-8.8
Thermal stability: 70 °C (heating the partially purified complex for 5 min inactivates pyruvate dehydrogenase component completely)
Storage: -20°C, 30 mM potassium phosphate buffer, pH 7.0, 2.0-2.5 mM EDTA
Purification: pyruvate dehydrogenase complex composed of EC 1.2.4.1, EC 2.3.1.12, EC 1.8.1.4

Lazo, P.A.; Sols, A. Pyruvate dehydrogenase complex of ascites tumour. Activation by AMP and other properties of potential significance in metabolic regulation (1980), Biochem. J., 190, 705-710.
Organisms: Bos taurus, Homo sapiens, Mus musculus
Protein: calf [Bos taurus]; hyperdiploid strain of Ehrlich-Lettre ascites carcinoma cells [Homo sapiens]
Activators (+): AMP (ascites tumour cells, 1 mM, about 2fold activation of pyruvate dehydrogenase) [Homo sapiens]; cAMP (ascites tumour cells) [Homo sapiens]; GMP (ascites tumour cells) [Homo sapiens]; no activation with AMP in adrenal medulla [Bos taurus]; no activation with AMP in liver and heart [Mus musculus]
Source tissue: Ehrlich ascites carcinoma cell [Mus musculus]

Visser, J.; Kester, H.; Huigen, A. Purification and some properties of the pyruvate dehydrogenase complex of Bacillus subtilis (1980), FEMS Microbiol. Lett., 9, 227-232.
Organisms: Bacillus subtilis
Subunits: x * 40000-41000 + x * 37000
Molecular weight: 37000 Da (x * 40000-41000 + x * 37000)
pH optimum: value for pyruvate dehydrogenase complex: 7.6

Henderson, C.E.; Perham, R.N. Purificaton of the pyruvate dehydrogenase multienzyme complex of Bacillus stearothermophilus and resolution of its four component polypeptides (1980), Biochem. J., 189, 161-172.
Organisms: Geobacillus stearothermophilus
Storage: -15°C, 50 mM potassium phosphate buffer, pH 7.0, 2 mM EDTA, 0.15 mM phenylmethanesulfonylfluoride, 0.2 g/l NaN3, several months
Purification: alpha and beta subunits purified from enzyme complex after gel filtration in the presence of 2 M KI followed by chromatography on hydroxyapatite in the presence of 8 M urea; pyruvate dehydrogenase complex composed of EC 1.2.4.1, EC 2.3.1.12, EC 1.8.1.4

Angelides, K.J.; Akiyama, S.K.; Hammes, G.C. Subunit stoichiometry and molecular weight of the pyruvate dehydrogenase multienzyme complex from Escherichia coli (1979), Proc. Natl. Acad. Sci. USA, 76, 3279-3283.
Organisms: Escherichia coli
Subunits: dimer (2 * 95000-96500, SDS-PAGE with and without urea)
Molecular weight: 182000-183000 Da (light scattering)

Danson, M.J.; Hale, G.; Johnson, P.; Perham, R.N. Molecular weight and symmetry of the pyruvate dehydrogenase multienzyme complex of Escherichia coli (1979), J. Mol. Biol., 129, 603-617.
Organisms: Escherichia coli
Molecular weight: 100000 Da (sucrose density gradient centrifugation)

Rubin, P.M.; Zahler, W.L.; Randall, D.D. Plant pyruvate dehydrogenase complex: analysis of the kinetic properties and metabolite regulation (1978), Arch. Biochem. Biophys., 188, 70-77.
Organisms: Brassica oleracea
Protein: var. italica, cauliflower, broccoli
Cofactors: thiamine diphosphate
Metals and ions: Ca2+ (can replace Mg2+); Mg2+; Mn2+ (can replace Mg2+)
Inhibitors (-): beta-Hydroxypyruvate (competitive vs. pyruvate); glyoxylate (noncompetitive vs. pyruvate)
Ki: 0.11 mM for Hydroxypyruvate; 3.27 mM for glyoxylate
Localisation: mitochondrion
Source tissue: floret

Rubin, P.M.; Randall, D.D. Purification and characterization of pyruvate dehydrogenase complex from broccoli floral buds (1977), Arch. Biochem. Biophys., 178, 342-349.
Organisms: Brassica oleracea
Protein: var. italica, cauliflower, broccoli
Natural substrates and products: pyruvate + lipoamide -> S-acetyldihydrolipoamide + CO2 (in overall reaction of pyruvate dehydrogenase complex, pyruvate can be replaced by 2-ketobutyrate)
Substrates and products: 2-oxobutyrate + CoA + NAD+ <=> propanoyl-CoA + CO2 + NADH + H+
Cofactors: thiamine diphosphate
Metals and ions: Mg2+
KM: 0.25 mM for pyruvate; 1.66 mM for 2-oxobutyrate
Localisation: mitochondrion
Source tissue: floret
pH optimum: value for pyruvate dehydrogenase complex: 7.8-8.3
pH range: values for pyruvate dehydrogenase complex: pH 6.5-9.0
Purification: pyruvate dehydrogenase complex composed of EC 1.2.4.1, EC 2.3.1.12, EC 1.8.1.4

Luderitz, R.; Klemme, J.H. Isolierung und Charakterisierung eines membrangebundenen Pyruvatdehydrogenase-Komplexes aus dem phototrophen Bakterium Rhodospirillum rubrum (1977), Z. Naturforsch. C, 32, 351-361.
Organisms: Rhodospirillum rubrum
Substrates and products: acetaldehyde + benzaldehyde -> (R)-phenylacetylcarbinol; pyruvate + CoA + NAD+ <=> acetyl-CoA + CO2 + NADH + H+
Cofactors: thiamine diphosphate
Inhibitors (-): not inhibited by ATP
KM: 0.05 mM for thiamine diphosphate; 0.25 mM for pyruvate
Localisation: membrane
Post-translational modification: not regulated by phosphorylation/dephosphorylation
Purification: pyruvate dehydrogenase complex composed of EC 1.2.4.1, EC 2.3.1.12, EC 1.8.1.4

Randall, D.D.; Rubin, P.M.; Fenko, M. Plant pyruvate dehydrogenase complex purification, characterization and regulation by metabolites and phosphorylation (1977), Biochim. Biophys. Acta, 485, 336-349.
Organisms: Brassica oleracea
Protein: var. botrytis
Cofactors: thiamine diphosphate
Metals and ions: Mg2+
Inhibitors (-): beta-Hydroxypyruvate (noncompetitive vs. pyruvate); glyoxylate (noncompetitive vs. pyruvate); phosphorylation
Post-translational modification: side-chain modification (inactivated by phosphorylation)
pH optimum: dependency on buffer system

Bresters, T.W.; de Abreu, R.A.; de Kok, A.; Visser, J.; Veeger, C. The pyruvate-dehydrogenase complex from Azotobacter vinelandii (1975), Eur. J. Biochem., 59, 335-345.
Organisms: Azotobacter vinelandii, Escherichia coli, Sus scrofa
Natural substrates and products: pyruvate + lipoamide -> S-acetyldihydrolipoamide + CO2 [Sus scrofa]; pyruvate + lipoamide -> S-acetyldihydrolipoamide + CO2 (additional reactions of complex, e. g. reduction of K3Fe(CN)6) [Escherichia coli, Azotobacter vinelandii]
Cofactors: thiamine diphosphate [Escherichia coli, Sus scrofa, Azotobacter vinelandii]
Metals and ions: Mg2+ [Sus scrofa, Azotobacter vinelandii]
Specific activity: 0.085 µmol/min/mg (pyruvate-K3Fe(CN)6 reductase assay) [Sus scrofa]; 0.14 µmol/min/mg (pyruvate-K3Fe(CN)6 reductase assay) [Sus scrofa]; 0.2 µmol/min/mg (pyruvate-K3Fe(CN)6 reductase assay) [Escherichia coli]